Organism: Erythrobacter litoralis (strain HTCC2594)

Sub-pathway: pyridoxal 5'-phosphate from pyridoxamine 5'-phosphate
Step 1 of 1: Pyridoxine/pyridoxamine 5'-phosphate oxidase, gene pdxH (ELI_13435), UniProt Q2N6B2, EC 1.4.3.5
  pyridoxamine 5'-phosphate + O2 + H2O = pyridoxal 5'-phosphate + H2O2 + NH4(+) [RHEA:15817]
  pyridoxine 5'-phosphate + O2 = pyridoxal 5'-phosphate + H2O2 [RHEA:15149]
  Cofactors: FMN
  Function: Catalyzes the oxidation of either pyridoxine 5'-phosphate (PNP) or pyridoxamine 5'-phosphate (PMP) into pyridoxal 5'-phosphate (PLP).
  Evidence for the pathway: by sequence model

Sub-pathway: pyridoxal 5'-phosphate from pyridoxine 5'-phosphate
Step 1 of 1: Pyridoxine/pyridoxamine 5'-phosphate oxidase, gene pdxH (ELI_13435), UniProt Q2N6B2, EC 1.4.3.5
  pyridoxamine 5'-phosphate + O2 + H2O = pyridoxal 5'-phosphate + H2O2 + NH4(+) [RHEA:15817]
  pyridoxine 5'-phosphate + O2 = pyridoxal 5'-phosphate + H2O2 [RHEA:15149]
  Cofactors: FMN
  Evidence for the pathway: by sequence model

Pathway: pyridoxal 5'-phosphate salvage (cofactor metabolism) in Erythrobacter litoralis (strain HTCC2594).
